EC 3.2.1.74: glucan 1,4-beta-glucosidase (BRENDA) (part 1 of 4)
Reaction: (Glcbeta(1-4))r + H2O = (Glcbeta(1-4))r-1 + beta-D-glucopyranose
Class: Hydrolases > Glycosylases > Glycosidases, i.e. enzymes that hydrolyse O- and S-glycosyl compounds
Synonyms: exo-1,4-beta-glucosidase, exocellulase, exo-beta-1,4-glucosidase, exo-beta-1,4-glucanase, beta-1,4-beta-glucanase, beta-glucosidase, exo-1,4-beta-glucanase, cellobiase, Bgl, BglA, endo-1,4-beta-D-glucanase, cellobiohydrolase, exoglucanase, Carboxymethyl cellulase, Cellulase, beta-1,4-glucosidase, exocellulase I, Ex-1, P-42, Cel48A, CbhA, Cex, Cel9A, glucan 1,4-beta-glucosidase, b-glucan glucohydrolase, family-1 glycosyl hydrolase, Cel9D, 1,4-beta-D-glucan glucohydrolase, family 9 glycoside hydrolase, GH9, 1,4-beta-D-glucan glucanohydrolase, TSC, glucohydrolase, endo/exocellulase, Rucel5B, exo-bets-1,4-glucanase, Rubg3A, beta-glucosidase/xylosidase, Rubg3B, Xyn10E, beta-(1-4)-glucanase, FiG, NA23_08975
BRENDA pathways: cellulose degradation
KEGG pathways: Biosynthesis of secondary metabolites; Cyanoamino acid metabolism; Starch and sucrose metabolism
MetaCyc pathways: amygdalin and prunasin degradation; cellulose degradation I (cellulosome); cellulose degradation II (fungi); firefly bioluminescence

Protein:
- Nakazawaea wickerhamii, Ruminococcus albus, Talaromyces funiculosus, Amorphotheca resinae, Berkeleyomyces basicola, Botrytis cinerea, Cladosporium cladosporioides, Fusarium culmorum, Fusarium equiseti, Fusarium oxysporum, Fusarium oxysporum f. sp. dianthi, Fusarium solani, Fusarium sp., Gibellulopsis nigrescens, Gilmaniella humicola, Myrothecium striatisporum, Phoma sp., Pseudogymnoascus pannorum, Rhizopus arrhizus, Scopulariopsis brevicaulis, Stachybotrys chartarum, Stemphylium botryosum, Thamnidium elegans, Trichoderma koningii, Trichoderma polysporum, Trichoderma viride, Irpex lacteus, Cellulomonas fimi, Caldicellulosiruptor bescii, Thermobifida fusca, Hordeum vulgare, Ruminiclostridium papyrosolvens, Thermotoga maritima, Prevotella ruminicola, Thermoclostridium stercorarium, Chaetomium globosum, Acetivibrio thermocellus, Aspergillus niger, Vibrio cholerae serotype O1, Vibrio cholerae serotype O1 E1 Tor N16961, Thermomonospora sp., Stereum hirsutum, Stereum hirsutum SKU512, Gecarcoidea natalis, Neurospora crassa, Phanerodontia chrysosporium, Postia placenta, Trichoderma reesei, [Humicola] grisea var. thermoidea, [Humicola] grisea var. thermoidea IFO 9854, Aspergillus niger NRRL 3112, Paenibacillus curdlanolyticus, Paenibacillus curdlanolyticus B-6 [Himmel 1986, Ohmiya 1988a, Rao 1989, Augustin 1981, Wood 1982, Hamada 1999, Bedarkar 1992, Zverlov 1998, Zhang 2000, Hrmova 1998, Sharmila 1998, Bronnenmeier 1995, Ohmiya 1988b, Gilkes 1988, Wulff-Strobel 1995, Bronnenmeier 1991, El-Gindy 2003, Schubot 2004, Bravo 2000, Park 2002, Hamada 2001, Jagtap 2005, Tesic 2007, Jagtap 2009, Nguyen 2010]
- further papers [Chir 2011, Allardyce 2010, Shrestha 2015, Takashima 1996, Abdella 2016, Sermsathanaswadi 2017]
- AR67; Ruminococcus albus, Ruminococcus albus AR67 [Ware 1990]
- BPR2001; Komagataeibacter xylinus, Komagataeibacter xylinus BPR2001 [Tahara 1998]
- FD-1; Ruminococcus flavefaciens, Ruminococcus flavefaciens FD-1 [Doerner 1994]
- GenBank Accession: HQ630974; Minimidochium sp. TMS-2011 [Shrestha 2015]
- GenBank Accession: HQ630978; Chloridium sp. [Shrestha 2015]
- GenBank Accession: HQ631008; Dothideomycetes sp. [Shrestha 2015]
- GenBank Accession: HQ631009; Bipolaris sp. [Shrestha 2015]
- KCTC 4680; Fervidobacterium islandicum, Fervidobacterium islandicum AW-1 [Jeong 2017]
- QM 9414; Trichoderma reesei, Trichoderma reesei QM 9414 [Schmid 1989]
- ZU-02; Trichoderma reesei, Trichoderma reesei ZU-02 [Chen 2007]
- aff. aethiopicum, GenBank Accession: HQ630964; aff. moniliformis, GenBank Accession: HQ630966; Fusarium sp. [Shrestha 2015]
- aff. atroviride, GenBank Accession: HQ630969; aff. koningii, GenBank Accession: HQ630959; Trichoderma sp. [Shrestha 2015]
- aff. bassiana, GenBank Accession: HQ630968; Cordyceps sp. [Shrestha 2015]
- aff. bolleyi, GenBank Accession: HQ630981; Microdochium sp. [Shrestha 2015]
- aff. cladosporioides, GenBank Accession: HQ630971; Cladosporium sp. [Shrestha 2015]
- aff. fumigatus, GenBank Accession: HQ631021; Aspergillus sp. [Shrestha 2015]
- aff. gramineum, GenBank Accession: HQ630973; Cephalosporium sp. [Shrestha 2015]
- aff. herbarum, GenBank Accession: HQ630963; Phoma sp. [Shrestha 2015]
- aff. lignivora, GenBank Accession: HQ630984; Sporothrix sp. [Shrestha 2015]
- aff. minioluteum, GenBank Accession: HQ631007; Penicillium sp. [Shrestha 2015]
- aff. nigrum, GenBank Accession: HQ630972; Epicoccum sp. [Shrestha 2015]
- aff. oryzae, GenBank Accession: HQ630982; Nigrospora sp. [Shrestha 2015]
- aff. phaeospermum, GenBank Accession: HQ630967; aff. sacchari, GenBank Accession: HQ630961; Arthrinium sp. [Shrestha 2015]
- aff. pullans, GenBank Accession: HQ631013; Aureobasidium sp. [Shrestha 2015]
- aff. spinifera, GenBank Accession: HQ631027; Exophiala sp. [Shrestha 2015]
- aff. tenuissima, GenBank Accession: HQ630970; Alternaria sp. [Shrestha 2015]
- also called Chrysosporium lignorum; Sporotrichum pulverulentum [Eriksson 1975]
- cellulolytic fungus; Aspergillus fumigatus, Aspergillus fumigatus 155 v [Valino 2000]
- from yak rumen; uncultured bacterium [Bao 2011]
- subsp. cellulosa; Pseudomonas fluorescens [Rixon 1992]
- A0A288W730; Trichoderma virens, Trichoderma virens ZY-01 [Zeng 2018]
- bglA (Q53EH2) (ATCC35296); Clostridium cellulovorans, Clostridium cellulovorans ATCC 35296 [Kosugi 2006]
- cel9D (B0FWI3); Fibrobacter succinogenes subsp. succinogenes S85 [Qi 2008]
- G3BJX3, G3BJX4 (G3BJX3: Rubg3A, together with Rubg3B, beta-glucosidase/xylosidase activity, EC 3.2.1.37 and 3.2.1.74; isolated from rumen from a yak rumen metagenomic library, chinese yak, Bos grunniens; G3BJX4: Rubg3B, together with Rubg3A, beta-glucosidase/xylosidase activity, EC 3.2.1.37 and 3.2.1.74; isolated from rumen from a yak rumen metagenomic library, chinese yak, Bos grunniens); uncultured rumen bacterium [Bao 2012]
- Q9XCD4; Thermobifida fusca [Irwin 2000]

Natural substrates and products:
- cellobiose + H2O -> 2 D-glucose; Aspergillus niger, Aspergillus niger NRRL 3112 [Abdella 2016]
- cellobiose + H2O => 2 D-glucose (hydrolysis of cellulose); Aspergillus niger [Bravo 2000]
- cellulose + H2O -> ? (nutritional resource); Acetivibrio thermocellus [Schubot 2004]
- cellulose + H2O -> ? (principal role in cellulolysis); Chaetomium globosum [El-Gindy 2003]

Substrates and products:
- endo/exocellulase Cel9A does not fully hydrolyze the cellobiose, even with longer incubations; Thermobifida fusca [Chir 2011]
- fluorescence study on interactions of chaperone alpha-crystallin with the molten globule state of the enzyme induced by guanidine hydrochloride; Thermomonospora sp. [Jagtap 2009]
- no activity is detected towards carboxymethyl cellulose; Gecarcoidea natalis [Allardyce 2010]
- no activity on laminarin, sophorose, laminaribiose, gentiobiose, p-nitrophenol-alpha-L-arabinofuranoside, p-nitrophenol-alpha-D-glucoside, p-nitrophenol-beta-D-cellobioside, p-nitrophenol-beta-D-fucoside, p-nitrophenol-beta-D-galactoside, p-nitrophenol-N-acetyl-beta-D-glucosaminide, p-nitrophenol-beta-D-glucoside, p-nitrophenol-beta-D-glucuronoside, p-nitrophenol-beta-D-lactoside, or p-nitrophenol-beta-D-maltoside; Fibrobacter succinogenes subsp. succinogenes S85 [Qi 2008]
- no activity with 4-nitrophenyl alpha-D-glucopyranoside and 4-methylumbelliferyl alpha-D-galactopyranoside as substrates; uncultured rumen bacterium [Bao 2012]
- no activity with 4-nitrophenyl alpha-D-glucopyranoside, cellotetraose, and 4-methylumbelliferyl alpha-D-galactopyranoside as substrates; uncultured rumen bacterium [Bao 2012]
- no activity with cellotriose, cellotetraose, cellopentaose, carboxy-methylcellulose, xylan, laminarin, avicel (2% w/v), 4-nitrophenyl beta-D-mannopyranoside, and 4-nitrophenyl alpha-D-glucopyranoside; Stereum hirsutum, Stereum hirsutum SKU512 [Nguyen 2010]
- no activity with laminarin, glucan, birchwood xylan, and 4-nitrophenyl beta-D-glucopyranside; uncultured bacterium [Bao 2011]
- no activity with soluble starch, laminarin, and mannan; Fervidobacterium islandicum, Fervidobacterium islandicum AW-1 [Jeong 2017]
- the cellulase Rucel5B possesses endo-beta-1,4-glucanase activity and exo-beta-1,4-glucanase activity; uncultured bacterium [Bao 2011]
- the enzyme exhibits both endocarboxymethyl cellulase and endoxylanase activity, both substrates are hydrolyzed at different active sites; Thermomonospora sp. [Jagtap 2005]
- the enzyme is able to synthesise some cellotetraose by the transglycosylation of smaller substrates; Gecarcoidea natalis [Allardyce 2010]
- the enzyme is also able to promote transglycosylation using methanol as an acceptor and glucose as a donor; Stereum hirsutum, Stereum hirsutum SKU512 [Nguyen 2010]
- the recombinant enzyme shows bifunctional degradation activity toward xylan and beta-glucan and also degrades microcrystalline cellulose; Paenibacillus curdlanolyticus, Paenibacillus curdlanolyticus B-6 [Sermsathanaswadi 2017]
- 2,4-dinitrophenol cellobiose + H2O -> ?; Thermobifida fusca [Irwin 2000]
- 2-nitrophenyl beta-cellobioside + H2O -> 2-nitrophenol + beta-cellobiose (3.1% activity compared to 4-nitrophenyl beta-D-glucopyranoside); Stereum hirsutum [Nguyen 2010]
- 2-nitrophenyl beta-D-galactopyranoside + H2O -> 2-nitrophenol + D-galactose (0.8% relative activity compared to 4-nitrophenyl beta-D-glucopyranoside as substrate); uncultured rumen bacterium [Bao 2012]
- 2-nitrophenyl beta-D-galactopyranoside + H2O -> 2-nitrophenol + D-galactose (1.3% relative activity compared to 4-nitrophenyl beta-D-glucopyranoside as substrate); uncultured rumen bacterium [Bao 2012]
- 2-nitrophenyl beta-D-glucopyranoside + H2O -> 2-nitrophenol + D-glucopyranose (25.2% activity compared to 4-nitrophenyl beta-D-glucopyranoside); Stereum hirsutum, Stereum hirsutum SKU512 [Nguyen 2010]
- 4-methylumbelliferyl 4-O-(beta-D-glucopyranosyl)-beta-D-xylopyranoside + H2O -> ?; Thermobifida fusca [Zhang 2000]
- 4-methylumbelliferyl beta-cellobioside + H2O -> 4-methylumbelliferone + cellobiose; Thermobifida fusca, Pseudomonas fluorescens [Zhang 2000, Rixon 1992]
- 4-methylumbelliferyl beta-cellotrioside + H2O -> 4-methylumbelliferone + cellotriose; Thermobifida fusca [Zhang 2000]
- 4-methylumbelliferyl beta-D-cellobioside + 2 H2O -> 4-methylumbelliferol + 2 D-glucose (i.e.MuC, 14.9% relative activity compared to 4-nitrophenyl-beta-D-glucopyranoside as substrate); uncultured rumen bacterium [Bao 2012]
- 4-methylumbelliferyl beta-D-cellotrioside + H2O -> 4-methylumbelliferone + cellotriose; Thermobifida fusca [Irwin 2000]
- 4-methylumbelliferyl beta-D-glucopyranoside + H2O -> 4-methylumbelliferone + D-glucopyranose; Thermobifida fusca [Zhang 2000]
- 4-methylumbelliferyl beta-D-glucoside + H2O -> 4-methylumbelliferone + D-glucopyranose; Komagataeibacter xylinus, Komagataeibacter xylinus BPR2001, Pseudomonas fluorescens [Tahara 1998, Rixon 1992]
- 4-methylumbelliferyl-beta-D-cellobioside + H2O -> ?; Thermobifida fusca [Irwin 2000]
- 4-methylumbelliferyl-beta-D-cellobioside + H2O -> D-glucose + ? (i.e.MuC, 157.7% relative activity compared to 4-nitrophenyl beta-D-glucopyranoside as substrate); uncultured rumen bacterium [Bao 2012]
- 4-methylumbelliferyl-beta-D-lactoside + H2O -> 4-methylumbelliferone + D-lactose; Irpex lacteus [Hamada 2001]
- 4-nitrophenyl alpha-D-glucopyranoside + H2O -> 4-nitrophenol + D-glucose; [Humicola] grisea var. thermoidea, [Humicola] grisea var. thermoidea IFO 9854 [Takashima 1996]
- 4-nitrophenyl beta-cellobioside + H2O -> 4-nitrophenol + beta-cellobiose (6.5% activity compared to 4-nitrophenyl beta-D-glucopyranoside); Stereum hirsutum [Nguyen 2010]
- 4-nitrophenyl beta-D-cellobioside + H2O -> 4-nitrophenol + beta-D-cellobiose; [Humicola] grisea var. thermoidea, [Humicola] grisea var. thermoidea IFO 9854 [Takashima 1996]
- 4-nitrophenyl beta-D-cellobioside + H2O -> 4-nitrophenol + beta-D-cellobiose (exo-beta-1,4-glucanase activity, 24.1% activity compared to carboxymethylcellulose); uncultured bacterium [Bao 2011]
- 4-nitrophenyl beta-D-galactopyranoside + H2O -> 4-nitrophenol + beta-D-galactopyranose (1.2% activity compared to 4-nitrophenyl beta-D-glucopyranoside); Stereum hirsutum [Nguyen 2010]
- 4-nitrophenyl beta-D-glucopyranose + H2O -> 4-nitrophenol + D-glucose; Clostridium cellulovorans [Kosugi 2006]
- 4-nitrophenyl beta-D-glucopyranoside + H2O -> 4-nitrophenol + D-glucopyranose (100% activity); Stereum hirsutum, Stereum hirsutum SKU512 [Nguyen 2010]
- 4-nitrophenyl beta-D-glucopyranoside + H2O -> 4-nitrophenol + D-glucose; uncultured rumen bacterium [Bao 2012]
- 4-nitrophenyl cellobioside + H2O -> 4-nitrophenol + cellobiose (2756% activity compared to carboxymethyl cellulose); Fervidobacterium islandicum, Fervidobacterium islandicum AW-1 [Jeong 2017]
- acid swollen cellulose + H2O -> D-glucose + ?; Fibrobacter succinogenes subsp. succinogenes S85 [Qi 2008]
- acid-swollen cellulose + H2O -> cellobiose; Acetivibrio thermocellus [Schubot 2004]
- alpha-cellulose + H2O -> ? (no activity with carboxymethylcellulose, salicin, cellobiose and alpha-dimethylglucoside); Chaetomium globosum [El-Gindy 2003]
- amorphous cellulose + H2O -> ?; Fibrobacter succinogenes subsp. succinogenes S85 [Qi 2008]
- amygdalin + H2O -> ?; Prevotella ruminicola [Wulff-Strobel 1995]
- arbutin + H2O -> ?; Prevotella ruminicola [Wulff-Strobel 1995]
- avicel + H2O -> ?; Irpex lacteus, Fibrobacter succinogenes subsp. succinogenes S85 [Hamada 2001, Qi 2008]
- avicel + H2O -> ? (very low activity); Fervidobacterium islandicum, Fervidobacterium islandicum AW-1 [Jeong 2017]
- avicel + H2O -> cellobiose; Acetivibrio thermocellus [Schubot 2004]
- avicel + H2O -> cellobiose + ? (0.09% activity compared to carboxymethylcellulose); uncultured bacterium [Bao 2011]
- Avicel + H2O -> D-glucose + cellotetraose + cellotriose + cellobiose; Sporotrichum pulverulentum, Irpex lacteus, Caldicellulosiruptor bescii, Ruminococcus albus [Eriksson 1975, Hamada 1999, Zverlov 1998, Ohmiya 1988b]
- Avicel + H2O -> D-glucose + cellotetraose + cellotriose + cellobiose (H3PO4 or HCl swollen; product: cellobiose and cellotriose only); Thermoclostridium stercorarium [Bronnenmeier 1991]
- Avicel + H2O -> D-glucose + cellotetraose + cellotriose + cellobiose (product: D-glucose only); Talaromyces funiculosus [Rao 1989]
- bacterial cellulose + H2O -> ?; Irpex lacteus [Hamada 2001]
- bacterial microcrystalline cellulose + H2O -> ?; Thermobifida fusca [Irwin 2000]
- barley beta-D-glucan + H2O -> D-glucose (strongest activity (15525% activity compared to carboxymethyl cellulose)); Fervidobacterium islandicum [Jeong 2017]
- barley beta-glucan + H2O -> D-glucose + ?; Paenibacillus curdlanolyticus, Paenibacillus curdlanolyticus B-6 [Sermsathanaswadi 2017]
- barley glucan + H2O -> ? (326% activity compared to carboxymethylcellulose); uncultured bacterium [Bao 2011]
- beta-1,4-xylan + H2O -> ?; Cellulomonas fimi [Tesic 2007]
- beta-glucan + H2O -> ? (from yeast and from barley); Nakazawaea wickerhamii [Himmel 1986]
- carboxymethyl cellulose + H2O -> ?; Irpex lacteus, Ruminococcus flavefaciens, Ruminococcus flavefaciens FD-1, Thermobifida fusca, Thermotoga maritima, Ruminococcus albus, Fibrobacter succinogenes subsp. succinogenes S85, [Humicola] grisea var. thermoidea, [Humicola] grisea var. thermoidea IFO 9854, Trichoderma virens, Trichoderma virens ZY-01 [Hamada 1999, Doerner 1994, Zhang 2000, Bronnenmeier 1995, Ohmiya 1988b, Irwin 2000, Hamada 2001, Qi 2008, Takashima 1996, Zeng 2018]
- carboxymethyl cellulose + H2O -> cellobiose + cellopentaose + cellotetraose + cellotriose + D-glucose (product: the major product is cellobiose with some minor products); Thermobifida fusca [Chir 2011]
- carboxymethylcellulose + H2O -> ?; Thermomonospora sp. [Jagtap 2009]
- carboxymethylcellulose + H2O -> ? (endo-beta-1,4-glucanase activity, 100% activity); uncultured bacterium [Bao 2011]
- carboxymethylcellulose + H2O -> D-glucose + cellooligosaccharides; Thermomonospora sp. [Jagtap 2005]
- cellobiose + H2O -> 2 beta-D-glucose (0.96% activity compared to 4-nitrophenyl beta-D-glucopyranoside); Stereum hirsutum, Stereum hirsutum SKU512 [Nguyen 2010]
- cellobiose + H2O -> 2 D-glucose; Clostridium cellulovorans, Clostridium cellulovorans ATCC 35296 [Kosugi 2006]
- cellobiose + H2O -> 2 D-glucose (128.8% relative activity compared to 4-nitrophenyl beta-D-glucopyranoside as substrate; product: cellobiose is completely hydrolyzed to glucose, evaluated by chromatographic analysis); uncultured rumen bacterium [Bao 2012]
- cellobiose + H2O -> 2 D-glucose (6.9% relative activity compared to 4-nitrophenyl-beta-D-glucopyranoside as substrate; product: 31.5% cellobiose is hydrolyzed to glucose, evaluated by chromatographic analysis); uncultured rumen bacterium [Bao 2012]
- cellobiose + H2O -> 2 D-glucose (is degraded very slowly); Fibrobacter succinogenes subsp. succinogenes S85 [Qi 2008]
- cellobiose + H2O -> 2 D-glucose (no activity with di(N-acetylglucosamine), chitobiose, chitin oligosaccharides, trehalose, lactose, maltose, sucrose, sophorose laminaribiose and gentiobiose); Vibrio cholerae serotype O1, Vibrio cholerae serotype O1 E1 Tor N16961 [Park 2002]
- cellobiose + H2O -> D-glucose + cellotetraose + cellotriose; Nakazawaea wickerhamii, Talaromyces funiculosus, Trichoderma reesei, Trichoderma reesei QM 9414, Komagataeibacter xylinus, Komagataeibacter xylinus BPR2001, Hordeum vulgare, Ruminococcus albus, Ruminococcus albus AR67, Prevotella ruminicola [Himmel 1986, Rao 1989, Schmid 1989, Wood 1982, Tahara 1998, Hrmova 1998, Ware 1990, Wulff-Strobel 1995]
- cellobiose + H2O -> D-glucose + cellotetraose + cellotriose (glucosyl transfer reaction); Gecarcoidea natalis [Allardyce 2010]
- cellobiose + H2O -> D-glucose + cellotetraose + cellotriose (only isoenzyme I); Irpex lacteus [Hamada 1999]
- cellobiose + H2O -> D-glucose + cellotetraose + cellotriose (product: D-glucose only); Pseudomonas fluorescens [Rixon 1992]
- cellobiose + H2O => D-glucose + cellotetraose + cellotriose; Ruminococcus albus [Ohmiya 1988a, Ohmiya 1988b]
- cellodextrins + H2O -> D-glucose + cellotriose + cellobiose; Caldicellulosiruptor bescii, Ruminococcus albus [Zverlov 1998, Ware 1990]
- cellodextrins + H2O -> D-glucose + cellotriose + cellobiose (product: D-glucose only); Trichoderma reesei [Schmid 1989]
- cellodextrins + H2O -> D-glucose + cellotriose + cellobiose (product: at high substrate concentrations also transglycosylation reactions); Thermotoga maritima [Bronnenmeier 1995]
- celloheptaose + H2O -> ?; Nakazawaea wickerhamii, Thermoclostridium stercorarium [Himmel 1986, Bronnenmeier 1991]
- cellohexaose + H2O -> cellobiose + cellotriose; Fervidobacterium islandicum [Jeong 2017]
- cellohexaose + H2O -> cellopentaose + D-glucose; Fibrobacter succinogenes subsp. succinogenes S85 [Qi 2008]
- cellohexaose + H2O -> D-glucose + ?; Nakazawaea wickerhamii, Trichoderma reesei, Trichoderma reesei QM 9414, Hordeum vulgare [Himmel 1986, Schmid 1989, Hrmova 1998]
- cellohexaose + H2O -> D-glucose + ? (product: cellotetraose, cellotriose and cellobiose only); Thermoclostridium stercorarium [Bronnenmeier 1991]
- cellohexaose + H2O -> D-glucose + ? (product: in the early stages also cellopentaose and cellotetraose); Pseudomonas fluorescens [Rixon 1992]
- cellooligomers + H2O -> D-glucose + ?; Clostridium cellulovorans, Clostridium cellulovorans ATCC 35296 [Kosugi 2006]
- cellooligomers + H2O => cellobiose + cellooligomers; Ruminococcus albus [Ohmiya 1988b]
- cellooligomers + H2O => D-glucose + cellooligomers; Ruminococcus albus [Ohmiya 1988a]
- cellopentaose + H2O -> ?; Thermobifida fusca, Fibrobacter succinogenes subsp. succinogenes S85 [Irwin 2000, Qi 2008]
- cellopentaose + H2O -> cellobiose + cellotriose; Fervidobacterium islandicum [Jeong 2017]
- cellopentaose + H2O -> D-glucose + ?; Nakazawaea wickerhamii, Talaromyces funiculosus, Trichoderma reesei, Trichoderma reesei QM 9414, Thermobifida fusca, Hordeum vulgare, Pseudomonas fluorescens, Ruminococcus albus, Prevotella ruminicola [Himmel 1986, Rao 1989, Schmid 1989, Wood 1982, Zhang 2000, Hrmova 1998, Rixon 1992, Ware 1990, Wulff-Strobel 1995]
- cellopentaose + H2O -> D-glucose + ? (product: cellobiose and cellotriose only); Thermoclostridium stercorarium [Bronnenmeier 1991]
- cellopentaose + H2O -> glucose + ?; Vibrio cholerae serotype O1, Vibrio cholerae serotype O1 E1 Tor N16961 [Park 2002]
- cellopentaose + H2O => D-glucose + ?; Ruminococcus albus [Ohmiya 1988a, Ohmiya 1988b]
- cellotetraose + 3 H2O -> 4 D-glucose; Vibrio cholerae serotype O1, Vibrio cholerae serotype O1 E1 Tor N16961, Clostridium cellulovorans, Clostridium cellulovorans ATCC 35296 [Park 2002, Kosugi 2006]
- cellotetraose + H2O -> 2 cellobiose; Fervidobacterium islandicum, Fervidobacterium islandicum AW-1 [Jeong 2017]
- cellotetraose + H2O -> ?; Fibrobacter succinogenes subsp. succinogenes S85 [Qi 2008]
- cellotetraose + H2O -> ? (no activity with cellotriose and chitin); Thermobifida fusca [Irwin 2000]
- cellotetraose + H2O -> cellobiose + cellotriose + D-glucose (product: cellobiose is the dominant product, while cellotriose and glucose are minor products); uncultured bacterium [Bao 2011]
- cellotetraose + H2O -> D-glucose + cellotriose + cellobiose; Talaromyces funiculosus, Trichoderma reesei, Trichoderma reesei QM 9414, Irpex lacteus, Thermobifida fusca, Hordeum vulgare, Pseudomonas fluorescens, Ruminococcus albus, Prevotella ruminicola [Rao 1989, Schmid 1989, Wood 1982, Hamada 1999, Zhang 2000, Hrmova 1998, Rixon 1992, Ware 1990, Wulff-Strobel 1995]
- cellotetraose + H2O -> D-glucose + cellotriose + cellobiose (highest substrate preference for cellotriose and cellotetraose); Gecarcoidea natalis [Allardyce 2010]
- cellotetraose + H2O -> D-glucose + cellotriose + cellobiose (product: cellobiose only); Thermoclostridium stercorarium [Bronnenmeier 1991]
- cellotetraose + H2O -> glucose + cellobiose + cellotriose (product: with a conversion ratio of 80%); uncultured rumen bacterium [Bao 2012]
- cellotetraose + H2O => D-glucose + cellotriose + cellobiose; Ruminococcus albus [Ohmiya 1988a, Ohmiya 1988b]
- cellotriose + H2O -> ?; Fibrobacter succinogenes subsp. succinogenes S85 [Qi 2008]
- cellotriose + H2O -> D-glucose + cellobiose; Nakazawaea wickerhamii, Talaromyces funiculosus, Trichoderma reesei, Trichoderma reesei QM 9414, Thermobifida fusca, Hordeum vulgare, Thermotoga maritima, Ruminococcus albus, Prevotella ruminicola, Clostridium cellulovorans, Clostridium cellulovorans ATCC 35296 [Himmel 1986, Rao 1989, Schmid 1989, Wood 1982, Zhang 2000, Hrmova 1998, Bronnenmeier 1995, Ware 1990, Wulff-Strobel 1995, Kosugi 2006]
- cellotriose + H2O -> D-glucose + cellobiose (highest substrate preference for cellotriose and cellotetraose); Gecarcoidea natalis [Allardyce 2010]
- cellotriose + H2O -> D-glucose + cellobiose (product: D-glucose only); Pseudomonas fluorescens [Rixon 1992]
- cellotriose + H2O -> glucose + cellobiose; Vibrio cholerae serotype O1, Vibrio cholerae serotype O1 E1 Tor N16961 [Park 2002]
- cellotriose + H2O => D-glucose + cellobiose; Ruminococcus albus [Ohmiya 1988a, Ohmiya 1988b]
- cellulose + H2O -> ?; Chaetomium globosum [El-Gindy 2003]
- cellulose + H2O -> D-glucose + ? (H3PO4 swollen); Thermobifida fusca [Zhang 2000]
- cellulose + H2O -> D-glucose + ? (H3PO4 swollen and regenerated); Komagataeibacter xylinus [Tahara 1998]
- cellulose + H2O -> D-glucose + ? (H3PO4 swollen; product: D-glucose + cellobiose); Talaromyces funiculosus [Wood 1982]
- cellulose + H2O -> D-glucose + ? (Walseth cellulose); Talaromyces funiculosus [Rao 1989]
- cellulose + H2O -> D-glucose + ? (bacterial cellulose powder, not dried); Irpex lacteus [Hamada 1999]
- cellulose + H2O -> D-glucose + ? (bacterial microcrystalline cellulose); Thermobifida fusca [Zhang 2000]
- cellulose + H2O -> D-glucose + ? (ball-milled); Ruminococcus albus [Ohmiya 1988b]
- cellulose + H2O -> D-glucose + ? (cellulose HBS and cellulose MN300); Thermoclostridium stercorarium [Bronnenmeier 1991]
- cellulose + H2O -> D-glucose + ? (cellulose substrate Sigmacell 20); Neurospora crassa, Aspergillus sp., Penicillium sp., Exophiala sp., Trichoderma reesei, Phanerodontia chrysosporium, Cladosporium sp., Alternaria sp., Fusarium sp., Aureobasidium sp., Chloridium sp., Trichoderma sp., Phoma sp., Postia placenta, Bipolaris sp., Epicoccum sp., Dothideomycetes sp., Microdochium sp., Nigrospora sp., Arthrinium sp., Cephalosporium sp., Sporothrix sp., Minimidochium sp. TMS-2011, Cordyceps sp. [Shrestha 2015]
- cellulose + H2O -> D-glucose + ? (hydrolysis of natural corncob cellulosic residues); Trichoderma reesei, Trichoderma reesei ZU-02 [Chen 2007]
- cellulose + H2O -> D-glucose + ? (the glucohydrolase attaches directly to crystalline cellulose to release D-glucose from free chain ends); Gecarcoidea natalis [Allardyce 2010]
- cellulose acetate + H2O -> ?; Chaetomium globosum [El-Gindy 2003]
- cotton + H2O -> ?; Irpex lacteus [Hamada 2001]
- D(+)-cellobiose + H2O <=> D-glucose; Aspergillus niger [Bravo 2000]
- esculin + H2O -> ?; Ruminococcus albus [Ware 1990]
- filter paper + H2O -> cellobiose + ?; Acetivibrio thermocellus [Schubot 2004]
- filter paper + H2O -> cellobiose + ? (0.02% activity compared to carboxymethylcellulose); uncultured bacterium [Bao 2011]
- filter paper + H2O -> cellobiose + cellopentaose + cellotetraose + cellotriose + D-glucose (product: the major product is cellobiose with some minor products); Thermobifida fusca [Chir 2011]
- filter paper -> ?; Thermobifida fusca [Irwin 2000]
- galactomannan + H2O -> ? (7363% activity compared to carboxymethyl cellulose); Fervidobacterium islandicum, Fervidobacterium islandicum AW-1 [Jeong 2017]
- gentiobiose + H2O -> ?; Nakazawaea wickerhamii, Talaromyces funiculosus, Ruminococcus albus, Prevotella ruminicola [Himmel 1986, Wood 1982, Ware 1990, Wulff-Strobel 1995]
- hydroquinone-beta-D-glucopyranoside + H2O -> hydroquinone + D-glucose; Nakazawaea wickerhamii [Himmel 1986]
- hydroxyethyl cellulose + H2O -> ? (220% activity compared to carboxymethyl cellulose); Fervidobacterium islandicum [Jeong 2017]
- laminaribiose + H2O -> ?; Nakazawaea wickerhamii, Talaromyces funiculosus, Ruminococcus albus, Ruminococcus albus AR67 [Himmel 1986, Wood 1982, Ware 1990]
- laminarin + H2O -> ?; Ruminococcus albus [Ware 1990]
- laminaritriose + H2O -> ? (from barley); Nakazawaea wickerhamii [Himmel 1986]
- lichenan + H2O -> ?; Komagataeibacter xylinus, Komagataeibacter xylinus BPR2001, Ruminococcus albus, Ruminococcus albus AR67 [Tahara 1998, Ware 1990]

References:
[Himmel 1986] Himmel, M.E.; Tucker, M.P.; Lastick, S.M.; Oh, K.K.; Fox, J.W.; Spindler, D.D.; Grohmann, K. Isolation and characterization of a 1,4-beta-D-glucan glucohydrolase from the yeast, Torulopsis wickerhamii (1986), J. Biol. Chem., 261, 12948-12955.
[Ohmiya 1988a] Ohmiya, K.; Shimizu, S. beta-Glucosidase from Ruminococcus albus (1988), Methods Enzymol., 160, 408-414.
[Rao 1989] Rao, M.; Mishra, C. Glucohydrolase from Penicillium funiculosum (1989), Appl. Microbiol. Biotechnol., 30, 130-134.
[Schmid 1989] Schmid, G.; Wandrey, C. Characterization of a cellodextrin glucohydrolase with soluble oligomeric substrates: Experimental results and modeling of concentration-time-course data (1989), Biotechnol. Bioeng., 33, 1445-1460.
[Augustin 1981] Augustin, J.; Zemek, J.; Kuniak, B.; Fassatiova, O. Production of beta-glucosidase, exo-beta-1,4-glucanase and endo-beta-1,4-glucanase by selected microscopic fungi (1981), Folia Microbiol. (Praha), 26, 14-18.
[Eriksson 1975] Eriksson, K.E.; Petterson, B. Extracellular enzyme system utilized by the fungus Sporotrichum pulverulentum (Chrysosporium lignorum) for the breakdown of cellulose. 3. Purification and physico-chemical characterization of an exo-1,4-beta-glucanase (1975), Eur. J. Biochem., 51, 213-218.
[Wood 1982] Wood, T.M.; McCrae, S.I. Purification and some properties of a (1-4)-beta-D-glucan glucohydrolase associated with the cellulase from the fungus Penicillium funiculosum (1982), Carbohydr. Res., 110, 291-303.
[Tahara 1998] Tahara, N.; Tonouchi, N.; Yano, H.; Yoshinaga, F. Purification an characterization of exo-1,4-beta-glucosidase from Acetobacter xylinum BPR2001 (1998), J. Ferment. Bioeng., 85, 589-594.
[Hamada 1999] Hamada, N.; Ishikawa, K.; Fuse, N.; Kodaira, R.; Shimosaka, M.; Amano, Y.; Kanda, T.; Okazaki, M. Purification, characterization and gene analysis of exo-cellulase II (Ex-2) from the white rot basidiomycete Irpex lacteus (1999), J. Biosci. Bioeng., 87, 442-451.
[Bedarkar 1992] Bedarkar, S.; Gilkes, N.R.; Kilburn, D.G.; Kwan, E.; Rose, D.R.; Miller Jr., R.C.; Warren, R.A.J.; Withers, S.G. Crystallization and preliminary X-ray diffraction analysis of the catalytic domain fo Cex, an exo-beta-1,4-glucanase and beta-1,4-xylanase from the bacterium Cellulomonas fimi (1992), J. Mol. Biol., 228, 693-695.
[Doerner 1994] Doerner, K.C.; Gardner, R.M.; Schook, L.B.; Mackie, R.I.; White, B.A. Inhibition of the exo-beta-1,4-glucanase from Ruminococcus flavefaciens FD-1 by a specific monoclonal antibody (1994), Enzyme Microb. Technol., 16, 2-9.
[Zverlov 1998] Zverlov, V.; Mahr, S.; Riedel, K.; Bronnenmeier, K. Properties and gene structure of a bifunctional celluloytic enzyme (CelA) from the extreme thermophile 'Anaerocellum thermophilum' with separate glycosyl hydrolase family 9 and 48 catalytic domains (1998), Microbiology, 144, 457-465.
[Zhang 2000] Zhang, S.; Irwin, D.C.; Wilson, D.B. Site-directed mutation of noncatalytic residues of Thermobifida fusca exocellulase Cel6B (2000), Eur. J. Biochem., 267, 3101-3115.
[Hrmova 1998] Hrmova, M.; MacGregor, E.A.; Biely, P.; Stewart, R.J.; Fincher, G.B. Substrate binding and catalytic mechanism of a barley beta-D-glucosidase/(1,4)-beta-D-glucan exohydrolase (1998), J. Biol. Chem., 273, 11134-11143.
[Rixon 1992] Rixon, J.E.; Ferreira, L.M.A.; Durrant, A.J.; Laurie, J.I.; Hazlewood, G.O.; Gilbert, H.J. Characterization of the gene celD and its encoded product 1,4-beta-D-glucan glucohydrolase D from Pseudomonas fluorescens subsp. cellulosa (1992), Biochem. J., 285, 947-955.
[Sharmila 1998] Sharmila, T.; Sreeramulu, G.; Nand, K. Purification and characterization of beta-1,4-glucosidase from Clostridium papyrosolvens (1998), Biotechnol. Appl. Biochem., 27, 175-179.
[Bronnenmeier 1995] Bronnenmeier, K.; Kern, A.; Liebl, W.; Staudenbauer, W.L. Purification of Thermotoga maritima enzymes for the degradation of cellulosic materials (1995), Appl. Environ. Microbiol., 61, 1399-1407.
[Ware 1990] Ware, C.E.; Lachke, A.H.; Gregg, K. Mode of action and substrate specificity of a purified exo-1,4-beta-D-glucosidase cloned from the cellulolytic bacterium Ruminococcus albus AR67 (1990), Biochem. Biophys. Res. Commun., 171, 777-786.
[Ohmiya 1988b] Ohmiya, K.; Shimizu, S. Cellobiosidase from Ruminococcus albus (1988), Methods Enzymol., 160, 391-398.
[Gilkes 1988] Gilkes, N.R.; Warren, A.J.; Miller Jr., R.C.; Kilburn, D.G. Precise excision of the cellulose binding domains from two Cellulomonas fimi cellulases by a homologous protease an the effect on catalysis (1988), J. Biol. Chem., 263, 10401-10407.
[Wulff-Strobel 1995] Wulff-Strobel, C.R.; Wilson, D.B. Cloning, sequencing, and characterization of a membrane-associated Prevotella ruminicola B14 beta-glucosidase with cellodextrinase and cyanoglycosidase activities (1995), J. Bacteriol., 177, 5884-5890.
[Bronnenmeier 1991] Bronnenmeier, K.; Rucknagel, K.P.; Staudenbauer, W.L. Purification and properties of a novel type of exo-1,4-beta-glucanase (avicelase II) from the cellulolytic thermophile Clostridium stercorarium (1991), Eur. J. Biochem., 200, 379-385.
[El-Gindy 2003] El-Gindy, A.A.; Saad, R.R.; Fawzi, E. Purification and some properties of exo-1,4-beta-glucanase from Chaetomium olivaceum (2003), Acta Microbiol. Pol., 52, 35-44.
[Schubot 2004] Schubot, F.D.; Kataeva, I.A.; Chang, J.; Shah, A.K.; Ljungdahl, L.G.; Rose, J.P.; Wang, B.C. Structural Basis for the exocellulase activity of the cellobiohydrolase CbhA from Clostridium thermocellum (2004), Biochemistry, 43, 1163-1170.
[Valino 2000] Valino, E.; Medina, I.; Dustet, J. Characterization and optimization of the exo beta 1-4 glucanase enzyme of the Aspergillus fumigatus 155 v cellulolytic fungus strain (2000), Cuban J. Agric. Sci., 34, 227-236.
[Bravo 2000] Bravo, V.; Paez, M.P.; Aoulad, M.; Reyes, A. The influence of temperature upon the hydrolysis of cellobiose by beta-1,4-glucosidases from Aspergillus niger (2000), Enzyme Microb. Technol., 26, 614-620.
[Irwin 2000] Irwin, D.C.; Zhang, S.; Wilson, D.B. Cloning, expression and characterization of a family 48 exocellulase, Cel48A, from Thermobifida fusca (2000), Eur. J. Biochem., 267, 4988-4997.
[Park 2002] Park, J.K.; Wang, L.X.; Patel, H.V.; Roseman, S. Molecular cloning and characterization of a unique beta-glucosidase from Vibrio cholerae (2002), J. Biol. Chem., 277, 29555-29560.
[Hamada 2001] Hamada, N.; Kodaira, R.; Nogawa, M.; Shinji, K.; Ito, R.; Amano, Y.; Shimosaka, M.; Kanda, T.; Okazaki, M. Role of cellulose-binding domain of exocellulase I from white rot basidiomycete Irpex lacteus (2001), J. Biosci. Bioeng., 91, 359-362.
[Jagtap 2005] Jagtap, S.; Rao, M. Purification and properties of a low molecular weight 1,4-beta-d-glucan glucohydrolase having one active site for carboxymethyl cellulose and xylan from an alkalothermophilic Thermomonospora sp (2005), Biochem. Biophys. Res. Commun., 329, 111-116.
[Kosugi 2006] Kosugi, A.; Arai, T.; Doi, R.H. Degradation of cellulosome-produced cello-oligosaccharides by an extracellular non-cellulosomal beta-glucan glucohydrolase, BglA, from Clostridium cellulovorans (2006), Biochem. Biophys. Res. Commun., 349, 20-23.
[Chen 2007] Chen, M.; Xia, L.; Xue, P. Enzymatic hydrolysis of corncob and ethanol production from cellulosic hydrolysate (2007), Int. Biodeter. Biodegrad., 59, 85-89.
[Tesic 2007] Tesic, M.; Wicki, J.; Poon, D.K.; Withers, S.G.; Douglas, D.J. Gas phase noncovalent protein complexes that retain solution binding properties: Binding of xylobiose inhibitors to the beta-1, 4 exoglucanase from Cellulomonas fimi (2007), J. Am. Soc. Mass Spectrom., 18, 64-73.
[Qi 2008] Qi, M.; Jun, H.S.; Forsberg, C.W. Cel9D, an atypical 1,4-beta-D-glucan glucohydrolase from Fibrobacter succinogenes: characteristics, catalytic residues, and synergistic interactions with other cellulases (2008), J. Bacteriol., 190, 1976-1984.
[Jagtap 2009] Jagtap, S.; Rao, M. Fluorescence study on interactions of alpha-crystallin with the molten globule state of 1, 4-beta-D-glucan glucanohydrolase from Thermomonospora sp. induced by guanidine hydrochloride (2009), J. Fluoresc., 19, 967-973.
[Nguyen 2010] Nguyen, N.P.; Lee, K.M.; Lee, K.M.; Kim, I.W.; Kim, Y.S.; Jeya, M.; Lee, J.K. One-step purification and characterization of a beta-1,4-glucosidase from a newly isolated strain of Stereum hirsutum (2010), Appl. Microbiol. Biotechnol., 87, 2107-2116.
[Chir 2011] Chir, J.L.; Wan, C.F.; Chou, C.H.; Wu, A.T. Hydrolysis of cellulose in synergistic mixtures of beta-glucosidase and endo/exocellulase Cel9A from Thermobifida fusca (2011), Biotechnol. Lett., 33, 777-782.
[Allardyce 2010] Allardyce, B.J.; Linton, S.M.; Saborowski, R. The last piece in the cellulase puzzle: the characterisation of beta-glucosidase from the herbivorous gecarcinid land crab Gecarcoidea natalis (2010), J. Exp. Biol., 213, 2950-2957.
[Bao 2011] Bao, L.; Huang, Q.; Chang, L.; Zhou, J.; Lu, H. Screening and characterization of a cellulase with endocellulase and exocellulase activity from yak rumen metagenome (2011), J. Mol. Catal. B, 73, 104-110.
[Bao 2012] Bao, L.; Huang, Q.; Chang, L.; Sun, Q.; Zhou, J.; Lu, H. Cloning and characterization of two beta-glucosidase/xylosidase enzymes from yak rumen metagenome (2012), Appl. Biochem. Biotechnol., 166, 72-86.
[Shrestha 2015] Shrestha, P.; Ibanez, A.B.; Bauer, S.; Glassman, S.I.; Szaro, T.M.; Bruns, T.D.; Taylor, J,W. Fungi isolated from Miscanthus and sugarcane: biomass conversion, fungal enzymes, and hydrolysis of plant cell wall polymers (2015), Biotechnol. Biofuels, 8, 38.
[Takashima 1996] Takashima, S.; Nakamura, A.; Masaki, H.; Uozumi, T. Purification and characterization of cellulases from Humicola grisea (1996), Biosci. Biotechnol. Biochem., 60, 77-82 .
[Abdella 2016] Abdella, A.; Mazeed, T.; El-Baz, A.; Yang, S. Production of beta-glucosidase from wheat bran and glycerol by Aspergillus niger in stirred tank and rotating fibrous bed bioreactors (2016), Process Biochem., 51, 1331-1337 .
[Zeng 2018] Zeng, R.; Hu, Q.; Yin, X.Y.; Huang, H.; Yan, J.B.; Gong, Z.W.; Yang, Z.H. Cloning a novel endo-1,4-beta-D-glucanase gene from Trichoderma virens and heterologous expression in E. coli (2018), AMB Express, 6, 108 .
[Sermsathanaswadi 2017] Sermsathanaswadi, J.; Baramee, S.; Tachaapaikoon, C.; Pason, P.; Ratanakhanokchai, K.; Kosugi, A. The family 22 carbohydrate-binding module of bifunctional xylanase/beta-glucanase Xyn10E from Paenibacillus curdlanolyticus B-6 has an important role in lignocellulose degradation (2017), Enzyme Microb. Technol., 96, 75-84 .
[Jeong 2017] Jeong, W.S.; Seo, D.H.; Jung, J.H.; Jung, D.H.; Lee, D.W.; Park, Y.S.; Park, C. Enzymatic characteristics of a highly thermostable beta-(1-4)-glucanase from Fervidobacterium islandicum AW-1 (KCTC 4680) (2017), J. Microbiol. Biotechnol., 27, 271-276 .